Measured equilibrium constants and enthalpies of enzyme-catalysed reactions
2,2'-iminodipropanoate(aq) + NAD(aq) + H2O(l) = L-alanine(aq) + pyruvate(aq) + NADH(aq)
  Meinardus-Hager G.; Gdde G.; J. Comp. Physiol. B; 156 873 (1986) . Method: spectrophotometry. Buffer: potassium phosphate (0.20 mol dm-3).
  - K' 1E-06, T 298.15 K, pH 7, rating C

Thermodynamics of the reactions of alanopine dehydrogenase (EC 1.5.1.17), NIST TECRDB.